Reaction: UTP + D-Fructose 6-phosphate <-> UDP + D-Fructose 1,6-bisphosphate (SABIO-RK)

Escherichia coli: 6-phosphofructokinase (EC 2.7.1.11).
  D-Fructose 6-phosphate + UTP => UDP + D-Fructose 1,6-bisphosphate; pH 8.5, 30 °C; concentration(unknown compound) 0.0035 mg/ml, concentration(UTP) 0 to 0.001 M, concentration(D-Fructose 6-phosphate) 0 to 0.002 M, Km(D-Fructose 6-phosphate) 0.0002 M, Km(UTP) 0.001 M, Vmax 0.0002 katal g^-1
Escherichia coli: 6-phosphofructokinase (EC 2.7.1.11). Source: Identification of residues of Escherichia coli phosphofructokinase that contribute to nucleotide binding and specificity (PMID 10194349).
  D-Fructose 6-phosphate + UTP => UDP + D-Fructose 1,6-bisphosphate; rate law Michaelis-Menten; recombinant; pH 7.2, 30 °C; concentration(D-Fructose 6-phosphate) 0.001 M, Km(UTP) 0.0051 M
  UTP + D-Fructose 6-phosphate => D-Fructose 1,6-bisphosphate + UDP; Km(UTP) 0.036 M, concentration(D-Fructose 6-phosphate) 0.001 M
  D-Fructose 6-phosphate + UTP => UDP + D-Fructose 1,6-bisphosphate; concentration(D-Fructose 6-phosphate) 0.001 M, Km(UTP) 0.0116 M
  UTP + D-Fructose 6-phosphate => UDP + D-Fructose 1,6-bisphosphate; Km(UTP) 0.0195 M, concentration(D-Fructose 6-phosphate) 0.001 M
  D-Fructose 6-phosphate + UTP => UDP + D-Fructose 1,6-bisphosphate; Km(UTP) 0.0162 M, concentration(D-Fructose 6-phosphate) 0.001 M
  UTP + D-Fructose 6-phosphate => UDP + D-Fructose 1,6-bisphosphate; concentration(D-Fructose 6-phosphate) 0.001 M, Km(UTP) 0.032 M
  D-Fructose 6-phosphate + UTP => UDP + D-Fructose 1,6-bisphosphate; Km(UTP) 0.027 M, concentration(D-Fructose 6-phosphate) 0.001 M
  D-Fructose 6-phosphate + UTP => D-Fructose 1,6-bisphosphate + UDP; concentration(D-Fructose 6-phosphate) 0.001 M, Km(UTP) 0.0119 M
  D-Fructose 6-phosphate + UTP => D-Fructose 1,6-bisphosphate + UDP; concentration(D-Fructose 6-phosphate) 0.001 M, Km(UTP) 0.021 M
  UTP + D-Fructose 6-phosphate => UDP + D-Fructose 1,6-bisphosphate; Km(UTP) 0.0044 M, concentration(D-Fructose 6-phosphate) 0.001 M
  D-Fructose 6-phosphate + UTP => UDP + D-Fructose 1,6-bisphosphate; concentration(D-Fructose 6-phosphate) 0.001 M, Km(UTP) 0.044 M
  UTP + D-Fructose 6-phosphate => UDP + D-Fructose 1,6-bisphosphate; concentration(D-Fructose 6-phosphate) 0.001 M, Km(UTP) 0.019 M
  UTP + D-Fructose 6-phosphate => D-Fructose 1,6-bisphosphate + UDP; Km(UTP) 0.015 M, concentration(D-Fructose 6-phosphate) 0.001 M
  D-Fructose 6-phosphate + UTP => UDP + D-Fructose 1,6-bisphosphate; concentration(D-Fructose 6-phosphate) 0.001 M, Km(UTP) 0.07 M
  UTP + D-Fructose 6-phosphate => D-Fructose 1,6-bisphosphate + UDP; concentration(D-Fructose 6-phosphate) 0.001 M, Km(UTP) 0.0077 M
  D-Fructose 6-phosphate + UTP => D-Fructose 1,6-bisphosphate + UDP; concentration(D-Fructose 6-phosphate) 0.001 M, Km(UTP) 0.07 M
Escherichia coli: 6-phosphofructokinase (EC 2.7.1.11), pfkB (P06999). Source: Further kinetic characterization of the non-allosteric phosphofructokinase from Escherichia coli K-12 (PMID 6448638).
  UTP + D-Fructose 6-phosphate => D-Fructose 1,6-bisphosphate + UDP; cofactor Mg2+; pH 8.4, 25 °C; concentration(Mg2+) 0.02 M, Km(D-Fructose 6-phosphate) 3.7e-05 M, concentration(UTP) 0.002 M, concentration(D-Fructose 6-phosphate) 0.0003 M, concentration(unknown compound) 0.001 mg/ml
  D-Fructose 6-phosphate + UTP => D-Fructose 1,6-bisphosphate + UDP; cofactor Mg2+; pH 8.4, 25 °C; concentration(unknown compound) 0.001 mg/ml, concentration(D-Fructose 6-phosphate) 0.0003 M, concentration(UTP) 0.0002 M, Km(D-Fructose 6-phosphate) 4.2e-05 M, concentration(Mg2+) 0.002 M
  D-Fructose 6-phosphate + UTP => D-Fructose 1,6-bisphosphate + UDP; cofactor Mn2+; pH 8.4, 25 °C; Km(UTP) 0.00055 M, concentration(unknown compound) 0.001 mg/ml, concentration(Mn2+) 0.004 M, concentration(D-Fructose 6-phosphate) 0.001 M
Geobacillus stearothermophilus: 6-phosphofructokinase (EC 2.7.1.11), pfkA (P00512). Source: Kinetic characteristics of phosphofructokinase from Bacillus stearothermophilus: MgATP nonallosterically inhibits the enzyme (PMID 8136379).
  UTP + D-Fructose 6-phosphate => UDP + D-Fructose 1,6-bisphosphate; rate law Michaelis-Menten; recombinant; pH 8.2, 30 °C; concentration(UTP) 0.014 M, concentration(D-Fructose 6-phosphate) 5e-05 to 0.001 M, Km(D-Fructose 6-phosphate) 6.8e-05 ± 7e-06 M, kcat 104.2 s^-1
  D-Fructose 6-phosphate + UTP => D-Fructose 1,6-bisphosphate + UDP; rate law Michaelis-Menten; recombinant; pH 8.2, 30 °C; concentration(D-Fructose 6-phosphate) 0.001 M, concentration(UTP) 0 to 0.01 M, Km(UTP) 0.0028 ± 0.0002 M, kcat 104.2 s^-1
Musa acuminata: 6-phosphofructokinase (EC 2.7.1.11).
  D-Fructose 6-phosphate + UTP => UDP + D-Fructose 1,6-bisphosphate; rate law Michaelis-Menten; pH 8, 25 °C; Vmax 9.167e-05 mol s^-1 g^-1, Km(UTP) 5.5e-05 M, concentration(D-Fructose 6-phosphate) 0.004 M, Vmax/Km(UTP) 1.667 l g^-1 s^-1
  UTP + D-Fructose 6-phosphate => UDP + D-Fructose 1,6-bisphosphate; rate law Michaelis-Menten; pH 7.3, 25 °C; concentration(D-Fructose 6-phosphate) 0.004 M, Km(UTP) 3.2e-05 M, Vmax 0.0001217 mol s^-1 g^-1, Vmax/Km(UTP) 3.8 l g^-1 s^-1